An enzyme class
Reactions measured:
- CTP + D-Ribitol 5-phosphate <-> Diphosphate + CDPribitol

EC 2.7.7.40, D-ribitol-5-phosphate cytidylyltransferase (SABIO-RK enzyme)
Other names: CTP:D-ribitol-5-phosphate cytidylyltransferase; CDP ribitol pyrophosphorylase; cytidine diphosphate ribitol pyrophosphorylase; ribitol 5-phosphate cytidylyltransferase; cytidine diphosphoribitol pyrophosphorylase
Class: Transferases > Transferring phosphorous-containing groups > Nucleotidyltransferases